# Salvia miltiorrhiza root (JP18)
KEGG drug D09158
Also called: Salvia miltiorrhizae radix

Properties:
Source: Salvia miltiorrhiza

Efficacy:
Analgesic, Antihypertensive, Sedative, Vasodilator

Classification:
Therapeutic category of drugs in Japan > 5  Crude drugs and Chinese medicine formulations > 51  Crude drugs > 510  Crude drugs > 5100  Crude drugs
Risk category of Japanese OTC drugs > Second-class OTC drugs > Crude drugs > Salvia root
Risk category of Japanese OTC drugs > Third-class OTC drugs > Crude drugs > Salvia root
Crude drugs > Dicot plants: asterids > Lamiaceae (mint family)
Drugs listed in the Japanese Pharmacopoeia > Crude drugs

Comment:
Lamiaceae (mint family) Salvia miltiorrhiza root
Therapeutic category: 5100
Product: D09158<JP>

Cross-references:
PubChem: 96025838
